glycolysis V

Organism: Mus musculus
Source: MouseCyc (gene list; steps from MetaCyc)

Identifier: P341-PWY
Synonyms: archaeal Embden-Meyerhof pathway; archaeal Embden-Meyerhof-Parnas pathway; archaeal EMP pathway
Pathway class: Glycolysis
Linked pathways: pyruvate -> pyruvate fermentation to acetate III -> pyruvate fermentation to acetate and alanine; glycerone phosphate -> archaetidylserine and archaetidylethanolamine biosynthesis
Expected taxonomic range: Archaea
Key reactions: glyceraldehyde-3-phosphate ferredoxin oxidoreductase; ADP-dependent phosphofructokinase

Reaction steps:
1. D-glucopyranose + ADP => D-glucopyranose 6-phosphate + AMP + H+ (EC 2.7.1.147; RXN-17001)
2. α-D-glucose 6-phosphate <=> β-D-fructofuranose 6-phosphate (EC 5.3.1.9; PGLUCISOM-RXN)
3. β-D-fructofuranose 6-phosphate + ADP <=> H+ + β-D-fructofuranose 1,6-bisphosphate + AMP (EC 2.7.1.146; R302-RXN)
4. β-D-fructofuranose 1,6-bisphosphate <=> glycerone phosphate + D-glyceraldehyde 3-phosphate (EC 4.1.2.13; F16ALDOLASE-RXN)
5. D-glyceraldehyde 3-phosphate + H2O + 2 oxidized ferredoxin [iron-sulfur] cluster => 3-phospho-D-glycerate + 2 reduced ferredoxin [iron-sulfur] cluster + 3 H+ (EC 1.2.7.6; 1.2.7.6-RXN)
6. 3-phospho-D-glycerate <=> 2-phospho-D-glycerate (EC 5.4.2.12; 3PGAREARR-RXN)
7. 2-phospho-D-glycerate <=> phosphoenolpyruvate + H2O (EC 4.2.1.11; 2PGADEHYDRAT-RXN)
8. 2 H+ + phosphate + phosphoenolpyruvate + AMP <=> H2O + pyruvate + ATP (EC 2.7.9.2; PEPSYNTH-RXN)
9. H+ + phosphoenolpyruvate + ADP => pyruvate + ATP (EC 2.7.1.40; PEPDEPHOS-RXN)
   follows step 7
10. D-glyceraldehyde 3-phosphate <=> glycerone phosphate (EC 5.3.1.1; TRIOSEPISOMERIZATION-RXN)
   follows step 4

Genes (12): Adpgk, Gpi1, Aldob, Aldoa, Aldoc, Aldoart2, Aldoart1, Tpi1, Pgam2, Pgam1, Pklr, Pkm
